Relations of Homo sapiens RAB2A in Comparative Toxicogenomics Database, through Pathway Commons
Pathway Commons computed the links between genes from records about chemicals. Many just mean that two genes share a chemical or a treatment in the cited papers.

RAB2A has its expression controlled by FGF2 [PMID 37664457]; PIN1 [PMID 30093655].
RAB2A is affected by Arsenic [PMID 25304211]; Arsenic Trioxide [PMID 20458559, 30093655]; Delta(9)-tetrahydrocannabinol [PMID 18454173]; Enterolactone [PMID 19167446]; Selenium [PMID 19244175]; Vitamin E [PMID 19244175]; acetylsalicylic acid [PMID 15456535]; all-trans-retinoic acid [PMID 23724009, 30093655]; benzo[a]pyrene [PMID 20064835]; benzo[a]pyrene diol epoxide I [PMID 19150397, 20018196]; bis(2-ethylhexyl) phthalate [PMID 31163220]; bisphenol A [PMID 37567409]; bisphenol F [PMID 34186270]; caffeine [PMID 35688186]; cisplatin [PMID 21858171]; copper(II) sulfate [PMID 19549813]; coumestrol [PMID 19167446]; dexamethasone [PMID 25047013]; fulvestrant [PMID 12154049]; hydroxytyrosol [PMID 12482581]; ivermectin [PMID 32959892]; mercury dichloride [PMID 27188386]; methylmercury chloride [PMID 28001369]; ozone [PMID 16330353, 23033980]; piroxicam [PMID 21858171].
RAB2A is affected by raloxifene hydrochloride [PMID 12154049]; ribonucleotide; silicon dioxide [PMID 25351596]; sunitinib [PMID 31533062]; titanium dioxide [PMID 21439344]; trichostatin A [PMID 24935251]; uranium atom [PMID 15672453]; valproic acid [PMID 23179753]; vorinostat [PMID 27188386].